bisphenol A (part 11 of 39)
Homo sapiens, Comparative Toxicogenomics Database, MeSH C006780

- [INS protein co-treated with Dexamethasone co-treated with 1-Methyl-3-isobutylxanthine co-treated with Indomethacin co-treated with bisphenol A] results in increased expression of COA5 mRNA (PMID 28628672)
- [ginger extract results in increased abundance of Oils, Volatile] inhibits the reaction [bisphenol A results in increased expression of COA7 protein] (PMID 33376534)
- [bisphenol A co-treated with Fulvestrant] results in increased methylation of COA8 gene (PMID 31601247)
- [INS protein co-treated with Dexamethasone co-treated with 1-Methyl-3-isobutylxanthine co-treated with Indomethacin co-treated with bisphenol A] results in increased expression of COASY mRNA (PMID 28628672)
- [bisphenol A co-treated with Fulvestrant] affects the methylation of COBL gene (PMID 31601247)
- [bisphenol A co-treated with Fulvestrant] results in increased methylation of COBLL1 gene (PMID 31601247)
- [bisphenol A co-treated with Fulvestrant] results in decreased methylation of COG2 gene (PMID 31601247)
- [bisphenol A co-treated with Fulvestrant] results in increased methylation of COG3 gene (PMID 31601247)
- [[ginger extract results in increased abundance of Oils, Volatile] which co-treated with bisphenol A] affects the expression of COG7 protein (PMID 33376534)
- [bisphenol A co-treated with Fulvestrant] results in increased methylation of COG8 gene (PMID 31601247)
- [bisphenol A co-treated with Fulvestrant] results in decreased methylation of COL10A1 gene (PMID 31601247)
- [bisphenol A co-treated with Fulvestrant] results in decreased methylation of COL13A1 gene (PMID 31601247)
- [bisphenol A co-treated with Fulvestrant] affects the methylation of COL15A1 gene (PMID 31601247)
- [[ginger extract results in increased abundance of Oils, Volatile] which co-treated with bisphenol A] affects the expression of COL1A1 protein (PMID 33376534)
- [bisphenol A co-treated with Fulvestrant] results in decreased methylation of COL23A1 gene (PMID 31601247)
- [bisphenol A co-treated with Fulvestrant] results in increased methylation of COL24A1 gene (PMID 31601247)
- [bisphenol A co-treated with Fulvestrant] results in increased methylation of COL25A1 gene (PMID 31601247)
- [bisphenol A co-treated with Fulvestrant] results in increased methylation of COL27A1 gene (PMID 31601247)
- [bisphenol A co-treated with Fulvestrant] results in increased methylation of COL4A1 gene (PMID 31601247)
- [INS protein co-treated with Dexamethasone co-treated with 1-Methyl-3-isobutylxanthine co-treated with Indomethacin co-treated with bisphenol A] results in decreased expression of COL4A6 mRNA (PMID 28628672)
- [bisphenol A co-treated with Fulvestrant] results in increased methylation of COL5A1 gene (PMID 31601247)
- [bisphenol A co-treated with Fulvestrant] results in decreased methylation of COL5A2 gene (PMID 31601247)
- [INS protein co-treated with Dexamethasone co-treated with 1-Methyl-3-isobutylxanthine co-treated with Indomethacin co-treated with bisphenol A] results in decreased expression of COL6A1 mRNA (PMID 28628672)
- [bisphenol A co-treated with Fulvestrant] affects the methylation of COL6A3 gene (PMID 31601247)
- [INS protein co-treated with Dexamethasone co-treated with 1-Methyl-3-isobutylxanthine co-treated with Indomethacin co-treated with bisphenol A] results in decreased expression of COL7A1 mRNA (PMID 28628672)
- [INS protein co-treated with Dexamethasone co-treated with 1-Methyl-3-isobutylxanthine co-treated with Indomethacin co-treated with bisphenol A] results in increased expression of COLEC11 mRNA (PMID 28628672)
- [INS protein co-treated with Dexamethasone co-treated with 1-Methyl-3-isobutylxanthine co-treated with Indomethacin co-treated with bisphenol A] results in increased expression of COLGALT2 mRNA (PMID 28628672)
- [INS protein co-treated with Dexamethasone co-treated with 1-Methyl-3-isobutylxanthine co-treated with Indomethacin co-treated with bisphenol A] results in increased expression of COMMD10 mRNA (PMID 28628672)
- [INS protein co-treated with Dexamethasone co-treated with 1-Methyl-3-isobutylxanthine co-treated with Indomethacin co-treated with bisphenol A] results in increased expression of COMMD2 mRNA (PMID 28628672)
- Fulvestrant inhibits the reaction [bisphenol A results in decreased expression of COMT mRNA] (PMID 24040167)
- [INS protein co-treated with Dexamethasone co-treated with 1-Methyl-3-isobutylxanthine co-treated with Indomethacin co-treated with bisphenol A] results in decreased expression of COPS7A mRNA (PMID 28628672)
- [INS protein co-treated with Dexamethasone co-treated with 1-Methyl-3-isobutylxanthine co-treated with Indomethacin co-treated with bisphenol A] results in increased expression of COPZ2 mRNA (PMID 28628672)
- [bisphenol A co-treated with Fulvestrant] affects the methylation of CORIN gene (PMID 31601247)
- [[ginger extract results in increased abundance of Oils, Volatile] which co-treated with bisphenol A] affects the expression of CORO1A protein (PMID 33376534)
- [bisphenol A co-treated with Fulvestrant] results in increased methylation of CORO1C gene (PMID 31601247)
- [INS protein co-treated with Dexamethasone co-treated with 1-Methyl-3-isobutylxanthine co-treated with Indomethacin co-treated with bisphenol A] results in increased expression of CORO2B mRNA (PMID 28628672)
- [INS protein co-treated with Dexamethasone co-treated with 1-Methyl-3-isobutylxanthine co-treated with Indomethacin co-treated with bisphenol A] results in decreased expression of COTL1 mRNA (PMID 28628672)
- [INS protein co-treated with Dexamethasone co-treated with 1-Methyl-3-isobutylxanthine co-treated with Indomethacin co-treated with bisphenol A] results in increased expression of COX11 mRNA (PMID 28628672)
- [ginger extract results in increased abundance of Oils, Volatile] inhibits the reaction [bisphenol A results in increased expression of COX2 protein] (PMID 33376534)
- [INS protein co-treated with Dexamethasone co-treated with 1-Methyl-3-isobutylxanthine co-treated with Indomethacin co-treated with bisphenol A] results in decreased expression of COX6B2 mRNA (PMID 28628672)
- [bisphenol A co-treated with Fulvestrant] results in decreased methylation of COXFA4L2 gene (PMID 31601247)
- [bisphenol A co-treated with Fulvestrant] results in increased methylation of CPA3 gene (PMID 31601247)
- [bisphenol A co-treated with Fulvestrant] results in decreased methylation of CPA6 gene (PMID 31601247)
- [INS protein co-treated with Dexamethasone co-treated with 1-Methyl-3-isobutylxanthine co-treated with Indomethacin co-treated with bisphenol A] results in decreased expression of CPAP mRNA (PMID 28628672)
- [INS protein co-treated with Dexamethasone co-treated with 1-Methyl-3-isobutylxanthine co-treated with Indomethacin co-treated with bisphenol A] results in decreased expression of CPEB2 mRNA (PMID 28628672)
- [bisphenol A co-treated with Fulvestrant] results in increased methylation of CPEB2-DT gene (PMID 31601247)
- [bisphenol A co-treated with Fulvestrant] results in increased methylation of CPEB3 gene (PMID 31601247)
- [bisphenol A co-treated with Fulvestrant] affects the methylation of CPED1 gene (PMID 31601247)
- [INS protein co-treated with Dexamethasone co-treated with 1-Methyl-3-isobutylxanthine co-treated with Indomethacin co-treated with bisphenol A] results in decreased expression of CPED1 mRNA (PMID 28628672)
- [bisphenol A co-treated with Fulvestrant] results in decreased methylation of CPLX1 gene (PMID 31601247)
- [bisphenol A co-treated with Fulvestrant] results in increased methylation of CPLX4 gene (PMID 31601247)
- [bisphenol A co-treated with Fulvestrant] results in increased methylation of CPN2 gene (PMID 31601247)
- [bisphenol A co-treated with Fulvestrant] results in decreased methylation of CPNE3 gene (PMID 31601247)
- [bisphenol A co-treated with Fulvestrant] results in increased methylation of CPNE7 gene (PMID 31601247)
- [bisphenol A co-treated with Fulvestrant] results in decreased methylation of CPNE8 gene (PMID 31601247)
- [bisphenol A co-treated with Fulvestrant] results in decreased methylation of CPOX gene (PMID 31601247)
- [bisphenol A co-treated with Fulvestrant] results in decreased methylation of CPQ gene (PMID 31601247)
- [INS protein co-treated with Dexamethasone co-treated with 1-Methyl-3-isobutylxanthine co-treated with Indomethacin co-treated with bisphenol A] results in decreased expression of CPT1A mRNA (PMID 28628672)
- [INS protein co-treated with Dexamethasone co-treated with 1-Methyl-3-isobutylxanthine co-treated with Indomethacin co-treated with bisphenol A] results in decreased expression of CPTP mRNA (PMID 28628672)
- [bisphenol A co-treated with Fulvestrant] results in increased methylation of CPVL gene (PMID 31601247)
- [bisphenol A co-treated with Fulvestrant] results in increased methylation of CPZ gene (PMID 31601247)
- [INS protein co-treated with Dexamethasone co-treated with 1-Methyl-3-isobutylxanthine co-treated with Indomethacin co-treated with bisphenol A] results in increased expression of CPZ mRNA (PMID 28628672)
- [bisphenol A co-treated with Fulvestrant] results in decreased methylation of CR1 gene (PMID 31601247)
- [bisphenol A co-treated with Fulvestrant] results in decreased methylation of CRACD gene (PMID 31601247)
- [bisphenol A co-treated with Fulvestrant] results in increased methylation of CRACR2A gene (PMID 31601247)
- [bisphenol A co-treated with Fulvestrant] affects the methylation of CRADD gene (PMID 31601247)
- [naringenin co-treated with bisphenol A] results in increased expression of CRADD mRNA (PMID 36235125)
- [naringenin metabolite co-treated with bisphenol A] results in increased expression of CRADD mRNA (PMID 36235125)
- [bisphenol A co-treated with Fulvestrant] results in decreased methylation of CRAMP1 gene (PMID 31601247)
- [[ginger extract results in increased abundance of Oils, Volatile] which co-treated with bisphenol A] affects the expression of CRBN protein (PMID 33376534)
- [bisphenol A co-treated with Fulvestrant] results in decreased methylation of CRCP gene (PMID 31601247)
- bisphenol A promotes the reaction [CREB1 protein modified form binds to SOX2 enhancer] (PMID 28244015)
- bisphenol A results in increased phosphorylation of and results in increased activity of CREB1 protein (PMID 19654912)
- N-(2-(4-bromocinnamylamino)ethyl)-5-isoquinolinesulfonamide inhibits the reaction [bisphenol A results in increased phosphorylation of and results in increased activity of CREB1 protein] (PMID 19654912)
- [bisphenol A co-treated with Fulvestrant] affects the methylation of CREB5 gene (PMID 31601247)
- [bisphenol A co-treated with Fulvestrant] results in increased methylation of CREBBP gene (PMID 31601247)
- bisphenol A inhibits the reaction [ESR1 protein binds to CREBBP protein] (PMID 29389661)
- bisphenol A promotes the reaction [CREBBP protein binds to EZH2 promoter] (PMID 25088689)
- bisphenol A promotes the reaction [CREBBP protein binds to HOTAIR promoter] (PMID 24533973)
- bisphenol A promotes the reaction [CREBBP protein binds to HOXB9 promoter] (PMID 27182052)
- bisphenol A promotes the reaction [CREBBP protein binds to HOXC6 promoter] (PMID 25725483)
- KMT2D mutant form inhibits the reaction [bisphenol A promotes the reaction [CREBBP protein binds to EZH2 promoter]] (PMID 25088689)
- [INS protein co-treated with Dexamethasone co-treated with 1-Methyl-3-isobutylxanthine co-treated with Indomethacin co-treated with bisphenol A] results in increased expression of CREBRF mRNA (PMID 28628672)
- [bisphenol A co-treated with Fulvestrant] results in increased methylation of CREG2 gene (PMID 31601247)
- [bisphenol A co-treated with Fulvestrant] results in increased methylation of CRH gene (PMID 31601247)
- [bisphenol A co-treated with Fulvestrant] results in decreased methylation of CRIP2 gene (PMID 31601247)
- [bisphenol A co-treated with Fulvestrant] results in decreased methylation of CRISPLD1 gene (PMID 31601247)
- [bisphenol A co-treated with Fulvestrant] results in increased methylation of CRMP1 gene (PMID 31601247)
- [bisphenol A co-treated with Fulvestrant] results in increased methylation of CRNN gene (PMID 31601247)
- [bisphenol A co-treated with Fulvestrant] results in increased methylation of CRPPA gene (PMID 31601247)
- [INS protein co-treated with Dexamethasone co-treated with 1-Methyl-3-isobutylxanthine co-treated with Indomethacin co-treated with bisphenol A] results in increased expression of CRY2 mRNA (PMID 28628672)
- [bisphenol A co-treated with Fulvestrant] results in increased methylation of CRYBG1 gene (PMID 31601247)
- [INS protein co-treated with Dexamethasone co-treated with 1-Methyl-3-isobutylxanthine co-treated with Indomethacin co-treated with bisphenol A] results in decreased expression of CSAD mRNA (PMID 28628672)
- [bisphenol A co-treated with Fulvestrant] results in increased methylation of CSF1 gene (PMID 31601247)
- [bisphenol A co-treated with Fulvestrant] results in decreased methylation of CSF1R gene (PMID 31601247)
- [bisphenol A co-treated with Fulvestrant] results in decreased methylation of CSGALNACT1 gene (PMID 31601247)
- [bisphenol A co-treated with Fulvestrant] results in decreased methylation of CSMD1 gene (PMID 31601247)
- [bisphenol A co-treated with Fulvestrant] affects the methylation of CSMD2 gene (PMID 31601247)
- [bisphenol A co-treated with Fulvestrant] results in decreased methylation of CSMD3 gene (PMID 31601247)
- CSNK1A1 protein inhibits the reaction [bisphenol A results in decreased phosphorylation of CTNNB1 protein] (PMID 32360864)
- [bisphenol A co-treated with Fulvestrant] results in increased methylation of CSNK1D gene (PMID 31601247)
- [[ginger extract results in increased abundance of Oils, Volatile] which co-treated with bisphenol A] affects the expression of CSNK1G3 protein (PMID 33376534)
- [bisphenol A co-treated with Fulvestrant] results in increased methylation of CSRNP3 gene (PMID 31601247)
- [bisphenol A co-treated with Fulvestrant] results in decreased methylation of CST5 gene (PMID 31601247)
- [INS protein co-treated with Dexamethasone co-treated with 1-Methyl-3-isobutylxanthine co-treated with Indomethacin co-treated with bisphenol A] results in increased expression of CST5 mRNA (PMID 28628672)
- [INS protein co-treated with Dexamethasone co-treated with 1-Methyl-3-isobutylxanthine co-treated with Indomethacin co-treated with bisphenol A] results in increased expression of CSTF1 mRNA (PMID 28628672)
- [bisphenol A co-treated with Fulvestrant] results in increased methylation of CSTPP1 gene (PMID 31601247)
- [bisphenol A co-treated with Fulvestrant] results in decreased methylation of CT45A5 gene (PMID 31601247)
- [bisphenol A co-treated with Fulvestrant] results in increased methylation of CTBP2 gene (PMID 31601247)
- [bisphenol A co-treated with Fulvestrant] results in decreased methylation of CTBS gene (PMID 31601247)
- [Phenolsulfonphthalein deficiency co-treated with bisphenol A] results in increased expression of CTCF protein (PMID 31629898)
- [bisphenol A co-treated with Fulvestrant] results in decreased methylation of CTDP1 gene (PMID 31601247)
- [bisphenol A co-treated with Fulvestrant] results in increased methylation of CTDSPL2 gene (PMID 31601247)
- [bisphenol A co-treated with Fulvestrant] results in increased methylation of CTNNA1 gene (PMID 31601247)
- [bisphenol A co-treated with Fulvestrant] affects the methylation of CTNNA2 gene (PMID 31601247)
- 1,2-bis(2-aminophenoxy)ethane-N,N,N',N'-tetraacetic acid inhibits the reaction [bisphenol A results in increased localization of CTNNB1 protein] (PMID 38555994)
- [bisphenol A co-treated with Fulvestrant] results in decreased methylation of CTNNB1 gene (PMID 31601247)
- bisphenol A results in decreased expression of and affects the localization of CTNNB1 protein (PMID 24532171)
- bisphenol A results in increased expression of and results in decreased phosphorylation of CTNNB1 protein (PMID 32360864)
- bisphenol A results in increased expression of and results in increased stability of CTNNB1 mRNA (PMID 32360864)
- Decitabine inhibits the reaction [bisphenol A results in decreased expression of CTNNB1 protein] (PMID 30303745)
- MIR214 mRNA inhibits the reaction [bisphenol A results in increased expression of and results in increased stability of CTNNB1 mRNA] (PMID 32360864)
- [Phenolsulfonphthalein deficiency co-treated with bisphenol A deficiency] results in increased expression of CTNNB1 protein (PMID 31629898)
- [bisphenol A co-treated with Fulvestrant] results in increased methylation of CTNNBIP1 gene (PMID 31601247)
- [Phenolsulfonphthalein deficiency co-treated with bisphenol A deficiency] results in increased expression of CTNNBL1 protein (PMID 31629898)
- [Phenolsulfonphthalein deficiency co-treated with bisphenol A] results in increased expression of CTNND1 protein (PMID 31629898)
- 3,3'-diindolylmethane inhibits the reaction [bisphenol A results in increased expression of CTSB protein] (PMID 28844962)
- Fulvestrant inhibits the reaction [bisphenol A results in increased expression of CTSB protein] (PMID 28844962)
- [INS protein co-treated with Dexamethasone co-treated with 1-Methyl-3-isobutylxanthine co-treated with Indomethacin co-treated with bisphenol A] results in increased expression of CTSC mRNA (PMID 28628672)
- 3,3'-diindolylmethane inhibits the reaction [bisphenol A results in increased expression of CTSD protein] (PMID 28844962)
- [bisphenol A co-treated with Fulvestrant] results in increased methylation of CTSD gene (PMID 31601247)
- bisphenol A promotes the reaction [ESR1 protein binds to CTSD promoter] (PMID 27366082)
- bisphenol A promotes the reaction [NCOA1 protein binds to CTSD promoter] (PMID 27366082)
- [bisphenol A results in increased activity of ESR1 protein] which results in increased expression of CTSD mRNA (PMID 14754635, 22403704)
- [bisphenol A results in increased phosphorylation of and results in increased activity of ESR1 protein] which results in increased expression of CTSD mRNA (PMID 24586459)
- ESR1 protein promotes the reaction [bisphenol A promotes the reaction [ESR1 protein binds to CTSD promoter]] (PMID 27366082)
- Fulvestrant inhibits the reaction [bisphenol A promotes the reaction [ESR1 protein binds to CTSD promoter]] (PMID 27366082)
- Fulvestrant inhibits the reaction [bisphenol A results in increased expression of CTSD protein] (PMID 26407941, 28844962)
- Genistein inhibits the reaction [bisphenol A results in increased expression of CTSD protein] (PMID 26407941)
- [INS protein co-treated with Dexamethasone co-treated with 1-Methyl-3-isobutylxanthine co-treated with Indomethacin co-treated with bisphenol A] results in increased expression of CTSF mRNA (PMID 28628672)
- [INS protein co-treated with Dexamethasone co-treated with 1-Methyl-3-isobutylxanthine co-treated with Indomethacin co-treated with bisphenol A] results in increased expression of CTSH mRNA (PMID 28628672)
- [bisphenol A co-treated with Fulvestrant] results in increased methylation of CUBN gene (PMID 31601247)
- [INS protein co-treated with Dexamethasone co-treated with 1-Methyl-3-isobutylxanthine co-treated with Indomethacin co-treated with bisphenol A] results in decreased expression of CUL4B mRNA (PMID 28628672)
- [bisphenol A co-treated with Fulvestrant] results in increased methylation of CUL9 gene (PMID 31601247)
- [INS protein co-treated with Dexamethasone co-treated with 1-Methyl-3-isobutylxanthine co-treated with Indomethacin co-treated with bisphenol A] results in increased expression of CUTC mRNA (PMID 28628672)
- [bisphenol A co-treated with Fulvestrant] results in increased methylation of CXADR gene (PMID 31601247)
- [bisphenol A co-treated with mono-(2-ethylhexyl)phthalate co-treated with mono-benzyl phthalate co-treated with monobutyl phthalate] results in increased expression of CXCL10 mRNA (PMID 30398665)
- bisphenol A inhibits the reaction [Genistein results in increased expression of CXCL12 mRNA] (PMID 22549810)
- bisphenol A inhibits the reaction [Genistein results in increased expression of CXCL12 protein] (PMID 22549810)
- CXCL12 mRNA affects the susceptibility to bisphenol A (PMID 22549810)
- ESR1 protein affects the reaction [bisphenol A results in increased expression of CXCL12 mRNA] (PMID 23384675)
- ESR1 protein inhibits the reaction [bisphenol A analog results in increased expression of CXCL12 mRNA] (PMID 23384675)
- [INS protein co-treated with Dexamethasone co-treated with 1-Methyl-3-isobutylxanthine co-treated with Indomethacin co-treated with bisphenol A] results in increased expression of CXCL12 mRNA (PMID 28628672)
- [INS protein co-treated with Dexamethasone co-treated with 1-Methyl-3-isobutylxanthine co-treated with Indomethacin co-treated with bisphenol A] results in decreased expression of CXCL2 mRNA (PMID 28628672)
- [INS protein co-treated with Dexamethasone co-treated with 1-Methyl-3-isobutylxanthine co-treated with Indomethacin co-treated with bisphenol A] results in decreased expression of CXCL5 mRNA (PMID 28628672)
- [bisphenol A co-treated with Fulvestrant] results in increased methylation of CXCL6 gene (PMID 31601247)
- 4-(6-bromo-1,3-benzodioxol-5-yl)-3a,4,5,9b-3H-cyclopenta(c)quinoline inhibits the reaction [bisphenol A results in decreased expression of CXCL8 protein] (PMID 28736254)
- bisphenol A promotes the reaction [Lipopolysaccharides results in increased expression of and results in increased secretion of CXCL8 protein] (PMID 29846729)
- Fulvestrant inhibits the reaction [bisphenol A results in decreased expression of CXCL8 protein] (PMID 28736254)
- [INS protein co-treated with Dexamethasone co-treated with 1-Methyl-3-isobutylxanthine co-treated with Indomethacin co-treated with bisphenol A] results in decreased expression of CXCL8 mRNA (PMID 28628672)
- U 0126 inhibits the reaction [bisphenol A results in decreased expression of CXCL8 protein] (PMID 28736254)
- 3,3'-diindolylmethane inhibits the reaction [bisphenol A results in increased expression of CXCR4 protein] (PMID 28844962)
- CXCR4 protein results in decreased susceptibility to bisphenol A (PMID 22549810)
- Fulvestrant inhibits the reaction [bisphenol A results in increased expression of CXCR4 protein] (PMID 28844962)
- plerixafor inhibits the reaction [bisphenol A results in increased expression of CXCR4 protein] (PMID 28844962)
- [bisphenol A co-treated with Fulvestrant] results in increased methylation of CXORF38 gene (PMID 31601247)
- [INS protein co-treated with Dexamethasone co-treated with 1-Methyl-3-isobutylxanthine co-treated with Indomethacin co-treated with bisphenol A] results in decreased expression of CXORF38 mRNA (PMID 28628672)
- [INS protein co-treated with Dexamethasone co-treated with 1-Methyl-3-isobutylxanthine co-treated with Indomethacin co-treated with bisphenol A] results in decreased expression of CXXC5 mRNA (PMID 28628672)
- [INS protein co-treated with Dexamethasone co-treated with 1-Methyl-3-isobutylxanthine co-treated with Indomethacin co-treated with bisphenol A] results in increased expression of CYB561A3 mRNA (PMID 28628672)
- [INS protein co-treated with Dexamethasone co-treated with 1-Methyl-3-isobutylxanthine co-treated with Indomethacin co-treated with bisphenol A] results in increased expression of CYB5D2 mRNA (PMID 28628672)
- Melatonin inhibits the reaction [bisphenol A results in increased expression of CYBB mRNA] (PMID 36633214)
- Calcitriol inhibits the reaction [bisphenol A results in increased expression of CYCS mRNA] (PMID 38421590)
- [bisphenol A co-treated with Fulvestrant] results in increased methylation of CYFIP1 gene (PMID 31601247)
- Fulvestrant inhibits the reaction [bisphenol A results in increased expression of CYP11A1 mRNA] (PMID 34537452)
- Fulvestrant inhibits the reaction [bisphenol A results in increased expression of CYP11A1 protein] (PMID 34537452)
- U 0126 inhibits the reaction [bisphenol A results in decreased expression of CYP11A1 mRNA] (PMID 29228121)
- CYP17A1 gene SNP affects the susceptibility to bisphenol A (PMID 34426286)
- Fulvestrant inhibits the reaction [bisphenol A results in increased expression of CYP17A1 mRNA] (PMID 34537452)
- Fulvestrant inhibits the reaction [bisphenol A results in increased expression of CYP17A1 protein] (PMID 34537452)
- Acetylcysteine inhibits the reaction [bisphenol A results in decreased expression of CYP19A1 mRNA] (PMID 37944787)
- bisphenol A affects the reaction [CYP19A1 protein results in increased metabolism of Androstenedione] (PMID 22120136)
- [bisphenol A co-treated with 2,4,5,2',4',5'-hexachlorobiphenyl co-treated with Benzo(a)pyrene co-treated with perfluorooctane sulfonic acid] results in decreased expression of CYP19A1 protein (PMID 34929288)
- [bisphenol A co-treated with 2,4,5,2',4',5'-hexachlorobiphenyl co-treated with Benzo(a)pyrene co-treated with perfluorooctane sulfonic acid] results in increased expression of CYP19A1 mRNA (PMID 34929288)
- bisphenol A inhibits the reaction [FSHB results in increased expression of CYP19A1 mRNA] (PMID 20064783)
- bisphenol A inhibits the reaction [FSHB results in increased expression of CYP19A1 protein] (PMID 20064783)
- bisphenol A promotes the reaction [bis(tri-n-butyltin)oxide results in decreased activity of CYP19A1 protein] (PMID 17599374)
- bisphenol A promotes the reaction [Chlordecone results in decreased activity of CYP19A1 protein] (PMID 17599374)
- bisphenol A promotes the reaction [nonylphenol results in decreased activity of CYP19A1 protein] (PMID 17599374)
- bis(tri-n-butyltin)oxide promotes the reaction [bisphenol A results in decreased activity of CYP19A1 protein] (PMID 17599374)
- [Dichlorodiphenyl Dichloroethylene co-treated with bisphenol A] results in decreased activity of CYP19A1 protein (PMID 17599374)
- nonylphenol promotes the reaction [bisphenol A results in decreased activity of CYP19A1 protein] (PMID 17599374)
- U 0126 inhibits the reaction [bisphenol A results in decreased expression of CYP19A1 mRNA] (PMID 29228121)
- 3'-methoxy-4'-nitroflavone inhibits the reaction [bisphenol A results in increased expression of CYP1A1 mRNA] (PMID 26196221)
- [bisphenol A co-treated with cylindrospermopsin] results in decreased expression of CYP1A1 mRNA (PMID 32244372)
- [bisphenol A co-treated with triclocarban] results in increased expression of CYP1A1 mRNA (PMID 23524099)
- [cylindrospermopsin co-treated with bisphenol A] results in increased expression of CYP1A1 mRNA (PMID 32244372)
- CYP1A1 protein results in increased susceptibility to bisphenol A (PMID 35395335)
- CYP1A2 protein results in increased glutathionylation of bisphenol A (PMID 23470418)
- CYP1A2 protein results in increased glutathionylation of bisphenol A metabolite (PMID 23470418)
- CYP1A2 protein results in increased hydroxylation of bisphenol A (PMID 23470418)
- CYP1A2 protein results in increased hydroxylation of bisphenol A metabolite (PMID 23470418)
- bisphenol A results in increased expression of and affects the localization of CYP1B1 protein (PMID 29275510)
- butylparaben promotes the reaction [bisphenol A results in increased expression of CYP1B1 mRNA] (PMID 23524099)
- Estradiol promotes the reaction [bisphenol A results in increased expression of CYP1B1 mRNA] (PMID 23524099)
- triclocarban promotes the reaction [bisphenol A results in increased expression of CYP1B1 mRNA] (PMID 23524099)
- [bisphenol A co-treated with Fulvestrant] results in decreased methylation of CYP27C1 gene (PMID 31601247)
- [bisphenol A co-treated with Fulvestrant] results in increased methylation of CYP2C18 gene (PMID 31601247)
- CYP2C19 protein results in increased glutathionylation of bisphenol A (PMID 23470418)
- CYP2C19 protein results in increased glutathionylation of bisphenol A metabolite (PMID 23470418)
- CYP2C19 protein results in increased hydroxylation of bisphenol A (PMID 23470418)
- CYP2C19 protein results in increased hydroxylation of bisphenol A metabolite (PMID 23470418)
- CYP2C8 protein results in increased glutathionylation of bisphenol A (PMID 23470418)
- CYP2C8 protein results in increased glutathionylation of bisphenol A metabolite (PMID 23470418)
- CYP2C8 protein results in increased hydroxylation of bisphenol A (PMID 23470418)
- CYP2C8 protein results in increased hydroxylation of bisphenol A metabolite (PMID 23470418)
- CYP2C9 protein results in increased glutathionylation of bisphenol A (PMID 23470418)
- CYP2C9 protein results in increased glutathionylation of bisphenol A metabolite (PMID 23470418)
- CYP2C9 protein results in increased hydroxylation of bisphenol A (PMID 23470418)
- CYP2C9 protein results in increased hydroxylation of bisphenol A metabolite (PMID 23470418)
- [ESR1 protein co-treated with MED25 protein co-treated with bisphenol A] results in increased activity of CYP2C9 protein (PMID 27273787)
- [ESR1 protein co-treated with MED25 protein co-treated with bisphenol A] results in increased expression of CYP2C9 mRNA (PMID 27273787)
- CYP2D6 protein results in increased metabolism of bisphenol A (PMID 21402134)
- [CYP2D6 protein results in increased metabolism of bisphenol A] which results in increased chemical synthesis of hydroquinone (PMID 21402134)
- CYP2E1 protein results in increased glutathionylation of bisphenol A metabolite (PMID 23470418)
- CYP2E1 protein results in increased hydroxylation of bisphenol A (PMID 23470418)
